Transport systems of one family in the Transporter Classification Database (Recognized transporters of unknown biochemical mechanism).

LanG is a Lantibiotic immunity protein. It may or may not function with LanEF ( an ABC antibiotic exporter; TC 3.A.1.131.2) (Okuda et al., 2010). The 6 TMSs of LanG show sequence similarity with TMSs 6-10 of DME family proteins (see 2.A.7.3.17).
  Example: LanG of Bacillus licheniformis (A5A639) [Bacteria]
  Protein: A5A639 - Lantibiotic immunity protein, MFS type transporter - Bacillus licheniformis (strain DSM 13 / ATCC 14580) - 6 TMS
  PMIDs: 15461803

Uncharacterized protein of 445 aas and 11 TMSs
  Example: UP of Bacteroides sp. [Bacteroidetes]
  Protein: C6IBZ4 - Uncharacterized protein - Bacteroides sp. 3_2_5 - 11 TMS

Uncharacterized protein of 393 aas and 7 - 9 TMSs.
  Example: UP of Acidobacteria bacterium (soil metagenome) [Bacteria, Acidobacteriota]
  Protein: PYV86016 - PYV86016.1 hypothetical protein DMG05_21100 - Acidobacteria bacterium - 6 TMS

Uncharacterized protein of 486 aas and 9 TMSs.
  Example: UP of a bacterium [Bacteria]
  Protein: HFI01981.1 - TPA: hypothetical protein ENS46_01455 - bacterium - 9 TMS

Uncharacterized protein of 427 aas and 9 or 10 TMSs in a 5 or 6 + 3 TMS arrangement.
  Example: UP of Candidatus Woesearchaeota archaeon (groundwater metagenome) [Archaea, Candidatus Woesearchaeota]
  Protein: HIH12405.1 - TPA: hypothetical protein HA242_01655 - Candidatus Woesearchaeota archaeon - 11 TMS

Uncharacterized protein of 441 aas and 11 TMSs.
  Example: UP of Schizosaccharomyces pombe (Fission yeast)
  Protein: SPAPB1A10.07c (Q9HDY3) - Membrane protein PB1A10.07c - Schizosaccharomyces pombe (strain 972 / ATCC 24843) (Fission yeast) - 11 TMS - Membrane / Multi-pass membrane protein

Uncharacterized protein of 528 aas and 8 TMSs in a 6 + 2 arrangement.
  Example: UP of Arabidopsis thaliana (Mouse-ear cress)
  Protein: Q9LHF3 - Uncharacterized protein - Arabidopsis thaliana (Mouse-ear cress) - 8 TMS

Serine incorporator of 708 aas and 7 - 9 TMSs.
  Example: Serine incorporator of Clonorchis sinensis (Chinese liver fluke)
  Substrates: serine
  Protein: G7YQ48 - Serine incorporator 5 - Clonorchis sinensis (Chinese liver fluke) - 7 TMS

Serine incorporator 3 of 473 aas and 11 TMSs. May exhibit L-serine transmembrane transport activity. Restriction factor required to restrict infectivity of lentiviruses, such as HIV-1: acts by inhibiting an early step of viral infection. Impairs the penetration of the viral particle into the cytoplasm (Usami et al. 2015).
  Example: Serinc3 of Homo sapiens
  Substrates: serine
  Protein: SERINC3 (Q13530) - Serine incorporator 3 - Homo sapiens (Human) - 11 TMS - Cytoplasm

Serine incorporator 5, SERINC5, of 423 aas and 10 or 11 TMSs. The 3-D structure has been determined (Pye et al. 2020). See paragraph 2 in the family description for details. SERINC5 and IFITM3 block fusioin of HIV-1 envelope glycoprotein with the cell membrane during the course of HIV-1, but at different stages of viral infection (Beitari et al. 2020).
  Example: SERINC5 of Homo sapiens [Eukaryota, Metazoa, Chordata]
  Protein: SERINC5 (Q86VE9) - Serine incorporator 5 - Homo sapiens (Human) - 8 TMS - Cytoplasm

Together, these records describe The Lantibiotic Immunity Protein/Serine Connector (LIP/SIP) Family (TC 9.A.29).